Organism: Homo sapiens
Category: Metabolite Pathway / Disease

Reactions and transport
1. Reduced adrenal ferredoxin + Cholesterol + Hydrogen Ion + Oxygen => Water + Oxidized adrenal ferredoxin + 22b-Hydroxycholesterol; catalyst: Cholesterol side-chain cleavage enzyme, mitochondrial (CYP11A1); EC 1.14.15.6; in Mitochondrion
2. Reduced adrenal ferredoxin + Hydrogen Ion + 22b-Hydroxycholesterol + Oxygen => Water + Oxidized adrenal ferredoxin + 20a,22b-Dihydroxycholesterol; catalyst: Cholesterol side-chain cleavage enzyme, mitochondrial (CYP11A1); EC 1.14.15.6; in Mitochondrion
3. 2 Reduced adrenal ferredoxin + 2 Hydrogen Ion + 20a,22b-Dihydroxycholesterol + Oxygen => Pregnenolone + 2 Water + 2 Oxidized adrenal ferredoxin + 4-Methylpentanal; catalyst: Cholesterol side-chain cleavage enzyme, mitochondrial (CYP11A1); EC 1.14.15.6; in Mitochondrion
4. Pregnenolone + NAD => NADH + Progesterone + Hydrogen Ion; catalyst: 3 beta-hydroxysteroid dehydrogenase/Delta 5-->4-isomerase type 1 (HSD3B1); in Endoplasmic Reticulum Membrane
5. Transport: Progesterone [Endoplasmic Reticulum] => Progesterone [Cytoplasm]
6. Reduced adrenal ferredoxin + Progesterone + Oxygen => 11b-Hydroxyprogesterone + Water + Oxidized adrenal ferredoxin; catalyst: Cytochrome P450 11B2, mitochondrial (CYP11B2); in Mitochondrion
7. Hydrogen Ion + NADPH + Progesterone <=> 5a-Pregnane-3,20-dione + NADP; catalyst: 3-oxo-5-beta-steroid 4-dehydrogenase (AKR1D1); EC 1.3.1.3; in Cytoplasm
8. Reduced adrenal ferredoxin + Cholesterol + Hydrogen Ion + Oxygen => Water + Oxidized adrenal ferredoxin + 20α-Hydroxycholesterol; catalyst: Cholesterol side-chain cleavage enzyme, mitochondrial (CYP11A1); EC 1.14.15.6; in Mitochondrion
9. 20α-Hydroxycholesterol + Reduced adrenal ferredoxin + Hydrogen Ion + Oxygen => Water + Oxidized adrenal ferredoxin + 20a,22b-Dihydroxycholesterol; catalyst: Cholesterol side-chain cleavage enzyme, mitochondrial (CYP11A1); EC 1.14.15.6; in Mitochondrion
10. 20α-Hydroxycholesterol + NADPH + Hydrogen Ion + Oxygen => Water + 17a,20a-Dihydroxycholesterol + NADP; catalyst: Steroid 17-alpha-hydroxylase/17,20 lyase (CYP17A1); in Mitochondrion
11. Reduced adrenal ferredoxin + Hydrogen Ion + 17a,20a-Dihydroxycholesterol + Oxygen => Water + Oxidized adrenal ferredoxin + 4-Methylpentanal + 17a-Hydroxypregnenolone; catalyst: Cholesterol side-chain cleavage enzyme, mitochondrial (CYP11A1); EC 1.14.15.6; in Mitochondrion
12. Oxygen + NADPH + 17a-Hydroxypregnenolone + Hydrogen Ion <=> Water + 17α,21-Dihydroxypregnenolone + NADP; catalyst: Steroid 21-hydroxylase (CYP21A2); EC 1.14.99.10; in Endoplasmic Reticulum Membrane
13. NAD + 17α,21-Dihydroxypregnenolone => NADH + Cortexolone + Hydrogen Ion; catalyst: 3 beta-hydroxysteroid dehydrogenase/Delta 5-->4-isomerase type 1 (HSD3B1); in Endoplasmic Reticulum Membrane
14. Cortexolone + Reduced adrenal ferredoxin + Oxygen => Cortisol + Water + Oxidized adrenal ferredoxin; catalyst: Cytochrome P450 11B1, mitochondrial (CYP11B1); EC 1.14.15.4; in Mitochondrion
15. Cortisol + NADP => Cortisone + NADPH + Hydrogen Ion; catalyst: Corticosteroid 11-beta-dehydrogenase isozyme 2 (HSD11B2); EC 1.1.1.-; in Endoplasmic Reticulum Membrane
16. NADH + Cortisol + Hydrogen Ion <=> NAD + 11b,17a,21-Trihydroxypreg-nenolone; catalyst: 3 beta-hydroxysteroid dehydrogenase/Delta 5-->4-isomerase type 2 (HSD3B2); in Endoplasmic Reticulum Membrane
17. Reduced adrenal ferredoxin + 17α,21-Dihydroxypregnenolone + Oxygen => Water + Oxidized adrenal ferredoxin + 11b,17a,21-Trihydroxypreg-nenolone; catalyst: Cytochrome P450 11B1, mitochondrial (CYP11B1); EC 1.14.15.4; in Mitochondrion
18. NAD + 17a-Hydroxypregnenolone => NADH + 17-Hydroxyprogesterone + Hydrogen Ion; catalyst: 3 beta-hydroxysteroid dehydrogenase/Delta 5-->4-isomerase type 1 (HSD3B1); in Endoplasmic Reticulum Membrane
19. Reduced adrenal ferredoxin + 17-Hydroxyprogesterone + Oxygen => Water + Oxidized adrenal ferredoxin + 21-Deoxycortisol; catalyst: Cytochrome P450 11B1, mitochondrial (CYP11B1); EC 1.14.15.4; in Mitochondrion
20. Tetrahydrocorticosterone + NADP <=> 11b,21-Dihydroxy-5b-pregnane-3,20-dione + NADPH; catalyst: Aldo-keto reductase family 1 member C4 (AKR1C4); in Cytoplasm
21. 3a-Hydroxy-5b-pregnane-20-one + NADP <=> Hydrogen Ion + 5a-Pregnane-3,20-dione + NADPH; catalyst: Aldo-keto reductase family 1 member C4 (AKR1C4); in Cytoplasm
22. 11b,21-Dihydroxy-3,20-oxo-5b-pregnan-18-al + NADP => Aldosterone + NADPH; catalyst: 3-oxo-5-beta-steroid 4-dehydrogenase (AKR1D1); EC 1.3.1.3; in Cytoplasm
23. Tetrahydrocortisol + NADP <=> Hydrogen Ion + Dihydrocortisol + NADPH; catalyst: Aldo-keto reductase family 1 member C4 (AKR1C4); in Cytoplasm
24. Dihydrocortisol + NADP <=> Hydrogen Ion + Cortisol + NADPH; catalyst: 3-oxo-5-beta-steroid 4-dehydrogenase (AKR1D1); EC 1.3.1.3; in Cytoplasm
25. 11b,21-Dihydroxy-3,20-oxo-5b-pregnan-18-al + NADPH => 3a,11b,21-Trihydroxy-20-oxo-5b-pregnan-18-al + NADP; catalyst: Aldo-keto reductase family 1 member C4 (AKR1C4); in Cytoplasm
26. Tetrahydrocortisone + NADP <=> Hydrogen Ion + 17a,21-Dihydroxy-5b-pregnane-3,11,20-trione + NADPH; catalyst: Aldo-keto reductase family 1 member C4 (AKR1C4); in Cytoplasm
27. 17a,21-Dihydroxy-5b-pregnane-3,11,20-trione + NADP <=> Hydrogen Ion + Cortisone + NADPH; catalyst: 3-oxo-5-beta-steroid 4-dehydrogenase (AKR1D1); EC 1.3.1.3; in Cytoplasm
28. Tetrahydrocorticosterone + NADP => 3a,21-Dihydroxy-5b-pregnane-11,20-dione + NADPH + Hydrogen Ion; catalyst: Corticosteroid 11-beta-dehydrogenase isozyme 1 (HSD11B1); EC 1.1.1.146; in Endoplasmic Reticulum Membrane
29. 3a,21-Dihydroxy-5b-pregnane-11,20-dione + NADP => 21-Hydroxy-5b-pregnane-3,11,20-trione + Hydrogen Ion + NADPH; catalyst: Aldo-keto reductase family 1 member C4 (AKR1C4); in Cytoplasm
30. 21-Deoxycortisol + Oxygen + Reduced acceptor => Water + Acceptor + Cortisol; catalyst: Steroid 21-hydroxylase (CYP21A2); EC 1.14.99.10; in Endoplasmic Reticulum Membrane
31. Water + 21-Deoxycortisol + Acceptor => Oxygen + Reduced acceptor + 11b-Hydroxyprogesterone; catalyst: Steroid 17-alpha-hydroxylase/17,20 lyase (CYP17A1); in Endoplasmic Reticulum Membrane
32. Oxygen + Reduced acceptor + 11b-Hydroxyprogesterone => Water + Corticosterone + Acceptor; catalyst: Steroid 21-hydroxylase (CYP21A2); EC 1.14.99.10; in Endoplasmic Reticulum Membrane
33. Corticosterone => 11b,21-Dihydroxy-5b-pregnane-3,20-dione; spontaneous; in Cytoplasm
34. Reduced adrenal ferredoxin + Oxygen + Corticosterone => Water + Oxidized adrenal ferredoxin + 18-Hydroxycorticosterone; catalyst: Cytochrome P450 11B1, mitochondrial (CYP11B1); EC 1.14.15.4; in Mitochondrion
35. Reduced adrenal ferredoxin + 18-Hydroxycorticosterone + Oxygen => 2 Water + Oxidized adrenal ferredoxin + Aldosterone; catalyst: Cytochrome P450 11B2, mitochondrial (CYP11B2); in Mitochondrion
36. Corticosterone + NADP => 11-Dehydrocorticosterone + NADPH; catalyst: Corticosteroid 11-beta-dehydrogenase isozyme 2 (HSD11B2); EC 1.1.1.-; in Endoplasmic Reticulum
37. 11-Dehydrocorticosterone => 21-Hydroxy-5b-pregnane-3,11,20-trione; spontaneous; in Cytoplasm
38. Oxygen + Progesterone + Reduced acceptor => Water + 17-Hydroxyprogesterone + Acceptor; catalyst: Steroid 17-alpha-hydroxylase/17,20 lyase (CYP17A1); in Endoplasmic Reticulum Membrane
39. Oxygen + 17-Hydroxyprogesterone + Reduced acceptor => Water + Acceptor + Cortexolone; catalyst: Steroid 21-hydroxylase (CYP21A2); EC 1.14.99.10; in Endoplasmic Reticulum Membrane
40. Oxygen + Progesterone + Reduced acceptor => Water + Acceptor + Deoxycorticosterone; catalyst: Steroid 21-hydroxylase (CYP21A2); EC 1.14.99.10; in Endoplasmic Reticulum Membrane
41. Reduced adrenal ferredoxin + Deoxycorticosterone + Oxygen => Water + Oxidized adrenal ferredoxin + Corticosterone; catalyst: Cytochrome P450 11B1, mitochondrial (CYP11B1); EC 1.14.15.4; in Mitochondrion
42. Oxygen + Pregnenolone + Reduced acceptor => Water + Acceptor + 21-Hydroxypregnenolone; catalyst: Steroid 21-hydroxylase (CYP21A2); EC 1.14.99.10; in Endoplasmic Reticulum Membrane
43. NAD + 21-Hydroxypregnenolone => NADH + Deoxycorticosterone + Hydrogen Ion; catalyst: 3 beta-hydroxysteroid dehydrogenase/Delta 5-->4-isomerase type 1 (HSD3B1); in Endoplasmic Reticulum Membrane
44. Oxygen + Pregnenolone + Reduced acceptor => Water + Acceptor + 17a-Hydroxypregnenolone; catalyst: Steroid 17-alpha-hydroxylase/17,20 lyase (CYP17A1); in Endoplasmic Reticulum Membrane

Linked pathways
Steroid Biosynthesis (SMP0000023) via Cholesterol

Proteins
Steroid 21-hydroxylase (CYP21A2, P08686); Cytochrome P450 11B1, mitochondrial (CYP11B1, P15538); Cholesterol side-chain cleavage enzyme, mitochondrial (CYP11A1, P05108); Corticosteroid 11-beta-dehydrogenase isozyme 2 (HSD11B2, P80365); Corticosteroid 11-beta-dehydrogenase isozyme 1 (HSD11B1, P28845); Reduced adrenal ferredoxin; Oxidized adrenal ferredoxin; Steroid 17-alpha-hydroxylase/17,20 lyase (CYP17A1, P05093); 3-oxo-5-beta-steroid 4-dehydrogenase (AKR1D1, P51857); 3 beta-hydroxysteroid dehydrogenase/Delta 5-->4-isomerase type 1 (HSD3B1, P14060); 3 beta-hydroxysteroid dehydrogenase/Delta 5-->4-isomerase type 2 (HSD3B2, P26439); Cytochrome P450 11B2, mitochondrial (CYP11B2, P19099); Aldo-keto reductase family 1 member C4 (AKR1C4, P17516)

Metabolites
11-Dehydrocorticosterone; 11b,17a,21-Trihydroxypreg-nenolone; 11b,21-Dihydroxy-3,20-oxo-5b-pregnan-18-al; 11b,21-Dihydroxy-5b-pregnane-3,20-dione; 11b-Hydroxyprogesterone; 17-Hydroxyprogesterone; 17a,20a-Dihydroxycholesterol; 17a,21-Dihydroxy-5b-pregnane-3,11,20-trione; 17a-Hydroxypregnenolone; 17α,21-Dihydroxypregnenolone; 18-Hydroxycorticosterone; 20a,22b-Dihydroxycholesterol; 20α-Hydroxycholesterol; 21-Deoxycortisol; 21-Hydroxy-5b-pregnane-3,11,20-trione; 21-Hydroxypregnenolone; 22b-Hydroxycholesterol; 3a,11b,21-Trihydroxy-20-oxo-5b-pregnan-18-al; 3a,21-Dihydroxy-5b-pregnane-11,20-dione; 3a-Hydroxy-5b-pregnane-20-one; 4-Methylpentanal; 5a-Pregnane-3,20-dione; Acceptor; Aldosterone; Cholesterol; Cortexolone; Corticosterone; Cortisol; Cortisone; Deoxycorticosterone; Dihydrocortisol; Hydrogen Ion; NAD; NADH; NADP; NADPH; Oxygen; Pregnenolone; Progesterone; Reduced acceptor; Tetrahydrocorticosterone; Tetrahydrocortisol; Tetrahydrocortisone; Water

Description
Corticosterone methyloxidase type II (CMO-II) deficiency, also called 18-oxidase defiency or aldosterone deficiency II among other names, is a genetic disorder that is autosomally linked. It is caused by a mutation in the cytochrome P450 11B2 gene, whose protein product is responsible for the formation of aldosterone from 18-hydroxycorticosterone (18-OHB), as well as converting progesterone to 11b-hydroxyprogesterone. The conversion of 18-OHB to aldosterone is the only reaction that uses 18-OHB, and due to the enzyme not being entirely functional, it builds up in the cell, while aldosterone levels will be lowered. However, since progesterone and 11b-hydroxyprogesterone are both produced and used by other reactions, their levels in the cell are not changed as drastically. Compared to the CMO-I deficiency, the CMO-II deficiency has less severe mutations in the gene, which cause it to have less severe changes in aldosterone and 18-OHB concentrations. The CMO-II deficiency, and its resulting aldosterone deficiency can cause a salt-wasting phenotype in children, due to aldosterone being responsible for the resorption of sodium in the body, as well as secretion of potassium. With levels of aldosterone being lower due to this deficiency, excess sodium is excreted in the urine, and higher than average levels of potassium in the serum. Aside salt-wasting and potential failure to thrive as an infant due to this, there are no symptoms, such as genital abnormalities, that are seen in similar salt-wasting disorders like CYP21 deficiency.

References
PMID 9814506, PMID 1601005, PMID 7485152, PMID 3061784, PMID 13092959, PMID 23770321, PMID 1654556, PMID 1944596, PMID 29162485, PMID 9226548, PMID 6282849, PMID 8274401, PMID 7650035, PMID 7626489, PMID 20522910, PMID 18407998, PMID 18848863, PMID 1594605

Pathway: Corticosterone Methyl Oxidase II Deficiency (CMO II) (SMP0000578, PW000554)